CPXM1 protein (gene CPXM1, UniProt A3KN30, BMDBP02474)

Organism: Bos taurus
Type: enzyme
General function: Amino acid transport and metabolism

Associated metabolites
Zinc